Possible Homo sapiens genes, matched automatically to the figure's text: AKR1B10, NFE2L1, NFE2L2, NFE2L3

Caption: Superoxide is a dangerous cellular toxin that has been implicated in a variety of ailments such as cancer, aging, and Parkinson's disease (). The main pathway used for the cellular degradation of superoxide (O) is via the superoxide dismutase catalyzed disproportionation of superoxide to hydrogen peroxide and dioxygen (). Recently, a new mechanism for the cellular destruction of superoxide has been discovered involving superoxide reductases (SORs) (). SORs catalyze the reduction of superoxide to afford H2O2 (). This mechanism is beneficial to anaerobic organisms, which are incapable of processing dioxygen. Two examples of SORs [neelaredoxin and rubredoxin oxidoreductase (Rbo)] have recently been structurally characterized (, ). Each contains in its catalytically active reduced state an Fe2+ ion (Center II in Rbo) that is ligated by four equatorial histidines and one apical cysteinate trans to an open site (Scheme ). Superoxide oxidizes the reduced SOR Fe2+ ion to afford Fe3+ and hydrogen peroxide. On release of hydrogen peroxide, a nearby glutamate (Glu-47) coordinates to the Fe3+ ion to afford a six-coordinate ferric species (the oxidized resting state) (Scheme ) (). It has been postulated that this reaction proceeds via a Fe3+-hydroperoxo or -peroxo intermediate [step (), Scheme ], which has been spectroscopically observed (, ). This would imply that the mechanism for SOR catalysis involves the transfer of an electron from Fe2+ to a coordinated O via an inner-sphere pathway. Exogenous ligands, such as azide and cyanide (), have been shown to bind to the iron site of SOR, both in its reduced and oxidized states, suggesting that an inner-sphere catalytic mechanism is feasible ().
Paper: How does cyanide inhibit superoxide reductase? Insight from synthetic FeIIIN4S model complexes. Jason Shearer, et al. Proc Natl Acad Sci U S A. 2003 Apr 1;100(7):3671-3676. PMC152980, S1
Pathway figure: Superoxide is a  dangerous cellular toxin that has been implicated in a variety of  ailments such as cancer, aging, and Parkinson's disease ()
